Transcription factor: NR2C2 (nuclear receptor subfamily 2 group C member 2)
Species: Homo sapiens
Database: HTRIdb
Content: experimentally verified transcription factor binding to human genes, grouped by technique and paper

Electrophoretic Mobility Shift Assay, PMID 11478808 (1):
CYP21A2
